Reaction: H2O + 4-Nitrophenyl alpha-D-xyloside <-> alpha-D-Xylose + p-Nitrophenol (SABIO-RK)
MetaNetX Reaction: MNXR172407

Sulfolobus solfataricus: alpha-D-xyloside xylohydrolase (EC 3.2.1.177), xylS (Q9P999). Source: Identification and molecular characterization of the first alpha -xylosidase from an archaeon (PMID 10801892).
  H2O + 4-Nitrophenyl alpha-D-xyloside => p-Nitrophenol + alpha-D-Xylose; recombinant; pH 5.5, 65 °C; concentration(unknown compound) 0.005 to 0.01 mg/ml, kcat/Km(4-Nitrophenyl alpha-D-xyloside) 280 M^-1 s^-1, concentration(4-Nitrophenyl alpha-D-xyloside) 0.0002 to 0.1 M, Km(4-Nitrophenyl alpha-D-xyloside) 0.017 ± 0.0021 M, kcat 4.69 ± 0.27 s^-1